th (ZFIN:ZDB-GENE-990621-5)
GO-CAM causal activity model. Organism: Danio rerio.

Annotated activities:
- th acts causally upstream of or within dopamine biosynthetic process [PMID 22879998]
- th acts causally upstream of or within catecholamine biosynthetic process [PMID 27539857]
- th acts causally upstream of or within spinal cord motor neuron differentiation [PMID 23707737]
- th has tyrosine 3-monooxygenase activity [PMID 23754283]